probable porin (PA0240); also called opdF

Organism: Pseudomonas aeruginosa PAO1
Location: Outer Membrane
General function: transport
Specific function: porin activity